Reaction: 2 H2O2 <-> 2 H2O + O2 (SABIO-RK)

Agaricus bisporus: monophenol monooxygenase (EC 1.14.18.1), PPO2 (O42713). Source: Kinetic evaluation of catalase and peroxygenase activities of tyrosinase (PMID 15350140).
  H2O2 => O2 + H2O
Aspergillus niger: catalase (EC 1.11.1.6), catR (P55303). Source: Diversity of properties among catalases (PMID 12054464).
  H2O2 => H2O + O2; pH 7, 37 °C; concentration(H2O2) 0 to 5 M, Km(H2O2) 0.599 M, kcat 3.15e+05 s^-1
  H2O2 => H2O + O2; rate law Michaelis-Menten; pH 7, 37 °C; kcat 2.77e+05 s^-1, kcat/Km(H2O2) 6e+05 M^-1 s^-1, concentration(H2O2) 0 to 0.4 M, Km(H2O2) 0.465 M
  H2O2 => H2O + O2; inhibited by Cyanide
  H2O2 => O2 + H2O; inhibited by Azide
  H2O2 => H2O + O2; inhibited by 3-Amino-1,2,4-triazole
  H2O2 => O2 + H2O; inhibited by Hydroxylamine
Bacillus altitudinis: catalase (EC 1.11.1.6), W6AYH3. Source: Hydrogen Peroxide-Resistant CotA and YjqC of Bacillus altitudinis Spores Are a Promising Biocatalyst for Catalyzing Reduction of Sinapic Acid and Sinapine in Rapeseed Meal (PMID 27362423).
  H2O2 => H2O + O2; tissue spore; cofactor Mn2+; rate law Michaelis-Menten; pH 7, 35 °C; concentration(H2O2) 0.005 to 0.05 M, kcat/Km(H2O2) 7e+04 M^-1 s^-1, Vmax 0.05325 mol s^-1 g^-1, Km(H2O2) 0.02353 M, kcat 1650 s^-1
  H2O2 => O2 + H2O; tissue spore; cofactor Mn2+; rate law Michaelis-Menten; pH 8, 45 °C; Km(H2O2) 0.1028 M, Vmax/Km(H2O2) 0.00065 l s^-1, concentration(H2O2) 0.005 to 0.05 M, Vmax 6.683e-05 mol/s
Bacteroides fragilis: catalase (EC 1.11.1.6), katA (P45737). Source: Diversity of properties among catalases (PMID 12054464).
  H2O2 => H2O + O2; recombinant; pH 7, 37 °C; concentration(H2O2) 0 to 3 M, kcat 2.41e+05 s^-1, Km(H2O2) 0.128 M
  H2O2 => H2O + O2; rate law Michaelis-Menten; recombinant; pH 7, 37 °C; kcat/Km(H2O2) 1.36e+06 M^-1 s^-1, concentration(H2O2) 0 to 0.4 M, Km(H2O2) 0.279 M, kcat 3.8e+05 s^-1
  H2O2 => O2 + H2O; inhibited by Cyanide
  H2O2 => O2 + H2O; inhibited by Azide
  H2O2 => H2O + O2; inhibited by Hydroxylamine
Bordetella pertussis: catalase (EC 1.11.1.6), katA (P0A323). Source: Diversity of properties among catalases (PMID 12054464).
  H2O2 => O2 + H2O; recombinant; pH 7, 37 °C; Km(H2O2) 0.088 M, kcat 4.24e+05 s^-1
  H2O2 => O2 + H2O; rate law Michaelis-Menten; recombinant; pH 7, 37 °C; kcat/Km(H2O2) 3.86e+06 M^-1 s^-1, Km(H2O2) 0.154 M, concentration(H2O2) 0 to 0.4 M, kcat 5.95e+05 s^-1
  H2O2 => O2 + H2O; inhibited by Cyanide
  H2O2 => O2 + H2O; inhibited by 3-Amino-1,2,4-triazole
  H2O2 => O2 + H2O; inhibited by Hydroxylamine
Bos taurus: catalase (EC 1.11.1.6), CAT (P00432). Source: Diversity of properties among catalases (PMID 12054464).
  H2O2 => H2O + O2; tissue liver; pH 7, 37 °C; kcat 1.81e+05 s^-1, Km(H2O2) 0.093 M
  H2O2 => H2O + O2; tissue liver; rate law Michaelis-Menten; pH 7, 37 °C; concentration(H2O2) 0 to 0.4 M, Km(H2O2) 0.093 M, kcat 2.12e+05 s^-1, kcat/Km(H2O2) 2.28e+06 M^-1 s^-1
  H2O2 => O2 + H2O; tissue liver; inhibited by Cyanide; IC50(Cyanide) 3e-05 M, concentration(Cyanide) 0 to 0.0002 M
  H2O2 => H2O + O2; tissue liver; inhibited by Azide; IC50(Azide) 1.5e-06 M
  H2O2 => O2 + H2O; tissue liver; inhibited by 3-Amino-1,2,4-triazole; concentration(Aminotriazole) 0 to 0.04 M, IC50(Aminotriazole) 0.04 M
  H2O2 => H2O + O2; tissue liver; inhibited by Hydroxylamine; IC50(Hydroxylamine) 3e-06 M
Brucella abortus: catalase (EC 1.11.1.6), katA (P0A327). Source: Diversity of properties among catalases (PMID 12054464).
  H2O2 => H2O + O2; recombinant; pH 7, 37 °C; Km(H2O2) 0.084 M, kcat 3.8e+05 s^-1
  H2O2 => O2 + H2O; rate law Michaelis-Menten; recombinant; pH 7, 37 °C; Km(H2O2) 0.174 M, kcat/Km(H2O2) 3.23e+06 M^-1 s^-1, concentration(H2O2) 0 to 0.4 M, kcat 5.62e+05 s^-1
  H2O2 => H2O + O2; inhibited by Cyanide
  H2O2 => O2 + H2O; inhibited by Azide
  H2O2 => H2O + O2; inhibited by 3-Amino-1,2,4-triazole
  H2O2 => H2O + O2; inhibited by Hydroxylamine
Burkholderia pseudomallei: catalase (EC 1.11.1.6).
  H2O2 => O2 + H2O; recombinant; pH 7, 37 °C; concentration(H2O2) 0 to 0.06 M, kcat 8400 ± 200 s^-1, kcat/Km(H2O2) 1.1e+06 M^-1 s^-1, Km(H2O2) 0.0077 ± 0.0004 M, Vmax 1.503e+04 ± 333.3 mol s^-1 mol^-1, concentration(unknown compound) 1.2e-06 M
Concholepas concholepas: monophenol monooxygenase (EC 1.14.18.1), P84619, P84620, P84619. Source: Kinetic evaluation of catalase and peroxygenase activities of tyrosinase (PMID 15350140).
  H2O2 => O2 + H2O
Escherichia coli: catalase-peroxidase (EC 1.11.1.21), katG (P13029). Source: Purification of the o-dianisidine peroxidase from Escherichia coli B. Physicochemical characterization and analysis of its dual catalatic and peroxidatic activities (PMID 374409).
  H2O2 => H2O + O2; cofactor Heme; rate law Michaelis-Menten; pH 7.5, 25 °C; kcat 1.633e+04 s^-1, concentration(H2O2) 0.002 to 0.01 M, Km(H2O2) 0.0039 M, concentration(unknown compound) 2.9e-09 M
  H2O2 => H2O + O2; inhibited by o-Dianisidine; cofactor Heme; rate law Inhibition; pH 7.5, 25 °C; concentration(H2O2) 0.005 to 0.03 M, concentration(o-Dianisidine) 6.7e-08 to 5.27e-07 M, Ki(o-Dianisidine) 1.1e-07 to 2.7e-07 M, concentration(unknown compound) 4.2e-09 M
Escherichia coli: catalase (EC 1.11.1.6), katE (P21179). Source: Role of the lateral channel in catalase HPII of Escherichia coli (PMID 10091651).
  H2O2 => H2O + O2; inhibited by Cyanide; cofactor Heme; IC50(Cyanide) 1.5e-05 M, concentration(H2O2) 0.06 M, concentration(Cyanide) 0 to 5e-05 M
  H2O2 => H2O + O2; inhibited by Cyanide; cofactor Heme
  H2O2 => O2 + H2O; inhibited by Azide; cofactor Heme; IC50(Azide) 0.00026 M, concentration(Azide) 0 to 0.0002 M, concentration(H2O2) 0.06 M
  H2O2 => H2O + O2; inhibited by Azide; cofactor Heme
  H2O2 => O2 + H2O; inhibited by Hydroxylamine; cofactor Heme; IC50(Hydroxylamine) 5e-08 M, concentration(Hydroxylamine) 0 to 3e-07 M, concentration(H2O2) 0.06 M
  H2O2 => H2O + O2; inhibited by Hydroxylamine; cofactor Heme
  H2O2 => H2O + O2; inhibited by O-Methyl hydroxylamine; cofactor Heme; IC50(O-Methyl hydroxylamine) 0.0016 M, concentration(O-Methyl hydroxylamine) 0 to 0.005 M, concentration(H2O2) 0.06 M
  H2O2 => H2O + O2; inhibited by O-Methyl hydroxylamine; cofactor Heme
  H2O2 => O2 + H2O; inhibited by O-Ethyl hydroxylamine; cofactor Heme; concentration(H2O2) 0.06 M, concentration(O-Ethyl hydroxylamine) 0 to 0.01 M, IC50(O-Ethyl hydroxylamine) 0.0087 M
  H2O2 => H2O + O2; inhibited by O-Ethyl hydroxylamine; cofactor Heme
  H2O2 => H2O + O2; cofactor Heme; specific enz. activity 0.2387 mol s^-1 g^-1, concentration(H2O2) 0.06 M
  H2O2 => O2 + H2O; cofactor Heme
Escherichia coli: catalase (EC 1.11.1.6), katE (P21179). Source: Diversity of properties among catalases (PMID 12054464).
  H2O2 => O2 + H2O; recombinant; pH 7, 37 °C; Km(H2O2) 0.312 M, concentration(H2O2) 0 to 5 M, kcat 1.51e+05 s^-1
  H2O2 => H2O + O2; rate law Michaelis-Menten; recombinant; pH 7, 37 °C; concentration(H2O2) 0 to 0.4 M, Km(H2O2) 0.064 M, kcat/Km(H2O2) 1.09e+06 M^-1 s^-1, kcat 7e+04 s^-1
  H2O2 => O2 + H2O; inhibited by Cyanide; concentration(Cyanide) 0 to 0.0002 M, IC50(Cyanide) 9e-06 M
  H2O2 => H2O + O2; inhibited by Azide; IC50(Azide) 0.00013 M
  H2O2 => H2O + O2; inhibited by Hydroxylamine; concentration(Hydroxylamine) 0 to 0.0003 M, IC50(Hydroxylamine) 1.2e-07 M
Helicobacter pylori: catalase (EC 1.11.1.6), katA (P77872). Source: Diversity of properties among catalases (PMID 12054464).
  H2O2 => H2O + O2; recombinant; pH 7, 37 °C; kcat 2.5e+05 s^-1, Km(H2O2) 0.108 M
  H2O2 => O2 + H2O; rate law Michaelis-Menten; recombinant; pH 7, 37 °C; kcat/Km(H2O2) 2.14e+06 M^-1 s^-1, Km(H2O2) 0.127 M, kcat 2.72e+05 s^-1, concentration(H2O2) 0 to 0.4 M
  H2O2 => O2 + H2O; inhibited by Cyanide
  H2O2 => H2O + O2; inhibited by Azide
  H2O2 => H2O + O2; inhibited by 3-Amino-1,2,4-triazole
  H2O2 => H2O + O2; inhibited by Hydroxylamine
Homo sapiens: catalase (EC 1.11.1.6), CAT (P04040). Source: Diversity of properties among catalases (PMID 12054464).
  H2O2 => H2O + O2; tissue erythrocyte; pH 7, 37 °C; Km(H2O2) 0.081 M, kcat 5.48e+05 s^-1
  H2O2 => O2 + H2O; tissue erythrocyte; rate law Michaelis-Menten; pH 7, 37 °C; concentration(H2O2) 0 to 0.4 M, kcat/Km(H2O2) 7.34e+06 M^-1 s^-1, kcat 5.87e+05 s^-1, Km(H2O2) 0.08 M
  H2O2 => H2O + O2; tissue erythrocyte; inhibited by Cyanide
  H2O2 => H2O + O2; tissue erythrocyte; inhibited by Azide
  H2O2 => O2 + H2O; tissue erythrocyte; inhibited by 3-Amino-1,2,4-triazole
  H2O2 => O2 + H2O; tissue erythrocyte; inhibited by Hydroxylamine
Listeria seeligeri: catalase (EC 1.11.1.6), kat (P24168). Source: Diversity of properties among catalases (PMID 12054464).
  H2O2 => H2O + O2; recombinant; pH 7, 37 °C; Km(H2O2) 0.049 M, kcat 1.33e+05 s^-1
  H2O2 => O2 + H2O; rate law Michaelis-Menten; recombinant; pH 7, 37 °C; Km(H2O2) 0.111 M, kcat 2.14e+05 s^-1, concentration(H2O2) 0 to 0.4 M, kcat/Km(H2O2) 1.93e+06 M^-1 s^-1
  H2O2 => O2 + H2O; inhibited by Azide
  H2O2 => O2 + H2O; inhibited by Hydroxylamine
Micrococcus luteus: catalase (EC 1.11.1.6), katA (P29422). Source: Diversity of properties among catalases (PMID 12054464).
  H2O2 => O2 + H2O; pH 7, 37 °C; Km(H2O2) 0.147 M, kcat 2.84e+05 s^-1
  H2O2 => O2 + H2O; rate law Michaelis-Menten; pH 7, 37 °C; kcat/Km(H2O2) 2.06e+06 M^-1 s^-1, Km(H2O2) 0.152 M, kcat 3.13e+05 s^-1, concentration(H2O2) 0 to 0.4 M
  H2O2 => O2 + H2O; inhibited by Cyanide
  H2O2 => O2 + H2O; inhibited by Azide
  H2O2 => H2O + O2; inhibited by Hydroxylamine
Mycobacterium smegmatis: catalase-peroxidase (EC 1.11.1.21).
  H2O2 => H2O + O2; rate law Ping Pong; pH 7, 25 °C; Vmax 2400 ± 430 s^-1, Km(H2O2) 0.0014 ± 0.0002 M, Vmax/Km(H2O2) 1.7e+06 ± 1e+04 M^-1 s^-1
Mycobacterium tuberculosis: catalase-peroxidase (EC 1.11.1.21).
  H2O2 => O2 + H2O; rate law Ping Pong; pH 7, 25 °C; Km(H2O2) 0.0006 ± 0.0002 M, Vmax 460 ± 100 s^-1, Vmax/Km(H2O2) 7.6e+05 ± 9e+04 M^-1 s^-1
Neurospora crassa: catalase (EC 1.11.1.6).
  H2O2 => H2O + O2; rate law Competitive inhibition; 22 °C; Ki(KCN) 2.8e-07 ± 3e-08 M, concentration(KCN) 4e-07 to 1e-06 M, concentration(H2O2) 0.008 to 0.06 M, concentration(unknown compound) 1.5e-09 M
  H2O2 => H2O + O2; rate law Competitive inhibition; 22 °C; concentration(unknown compound) 1.5e-09 M, concentration(KCN) 4e-07 to 1e-06 M, concentration(H2O2) 0.008 to 0.06 M, Ki(KCN) 7.6e-07 ± 5e-08 M
  H2O2 => O2 + H2O; rate law Hill Cooperativity; 22 °C; kcat/Km(H2O2) 5.32e+08 M^-1 s^-1, Vmax 34 ± 1.067 katal g^-1, kcat 1.12e+07 s^-1, concentration(H2O2) 0.01 to 3 M, Hill coefficient(H2O2) 1.2, kcat 1.86e+07 s^-1, Vmax 56.67 ± 1.117 katal g^-1, S_half(H2O2) 0.021 ± 0.002 M, S_half(H2O2) 0.57 ± 0.023 M, Hill coefficient(H2O2) 1.7, kcat/Km(H2O2) 3.26e+07 M^-1 s^-1
Neurospora crassa: catalase (EC 1.11.1.6), cat-1 (Q9C168). Source: Functional and structural analysis of catalase oxidized by singlet oxygen (PMID 15760714).
  H2O2 => O2 + H2O; tissue aerial mycelium; inhibited by 3-Amino-1,2,4-triazole; rate law Pseudo first order; 37 °C; kcat 0.0009 ± 1.667e-05 s^-1, concentration(H2O2) 0.004 M, concentration(3-Amino-1,2,4-triazole) 0.02 M, concentration(unknown compound) 1.5e-07 M
  H2O2 => H2O + O2; tissue aerial mycelium; inhibited by 3-Amino-1,2,4-triazole; rate law Pseudo first order; 37 °C; kcat 0.0008667 ± 1.667e-05 s^-1, concentration(3-Amino-1,2,4-triazole) 0.02 M, concentration(unknown compound) 1.5e-07 M, concentration(H2O2) 0.004 M
  H2O2 => H2O + O2; tissue aerial mycelium; inhibited by Hydroxylamine
  H2O2 => O2 + H2O; tissue aerial mycelium; inhibited by Azide
  H2O2 => O2 + H2O; tissue aerial mycelium; rate law Hill Cooperativity; 22 °C; kcat/Km(H2O2) 2.2e+07 M^-1 s^-1, Vmax 35.83 ± 1.833 katal g^-1, S_half(H2O2) 0.051 ± 0.006 M, Hill coefficient(H2O2) 1.2, Vmax 54.33 ± 1.833 katal g^-1, concentration(H2O2) 0.01 to 3 M, kcat 1.78e+07 s^-1, kcat/Km(H2O2) 2.31e+08 M^-1 s^-1, S_half(H2O2) 0.81 ± 0.054 M, kcat 1.18e+07 s^-1, Hill coefficient(H2O2) 1.7
Proteus mirabilis: catalase (EC 1.11.1.6), katA (P42321). Source: Diversity of properties among catalases (PMID 12054464).
  H2O2 => H2O + O2; pH 7, 37 °C; kcat 8.33e+05 s^-1, concentration(H2O2) 0 to 2 M, Km(H2O2) 0.2 M
  H2O2 => H2O + O2; rate law Michaelis-Menten; pH 7, 37 °C; kcat/Km(H2O2) 3.04e+06 M^-1 s^-1, concentration(H2O2) 0 to 0.4 M, Km(H2O2) 0.537 M, kcat 1.63e+06 s^-1
  H2O2 => H2O + O2; inhibited by Cyanide
  H2O2 => O2 + H2O; inhibited by Azide
  H2O2 => H2O + O2; inhibited by Hydroxylamine
Pseudomonas aeruginosa: catalase (EC 1.11.1.6), katB (Q59635). Source: Diversity of properties among catalases (PMID 12054464).
  H2O2 => H2O + O2; recombinant; pH 7, 37 °C; Km(H2O2) 0.038 M, kcat 5.4e+04 s^-1
  H2O2 => O2 + H2O; rate law Michaelis-Menten; recombinant; pH 7, 37 °C; kcat/Km(H2O2) 1.06e+06 M^-1 s^-1, concentration(H2O2) 0 to 0.4 M, kcat 7.1e+04 s^-1, Km(H2O2) 0.067 M
  H2O2 => H2O + O2; inhibited by Cyanide
  H2O2 => H2O + O2; inhibited by Azide
  H2O2 => O2 + H2O; inhibited by 3-Amino-1,2,4-triazole
  H2O2 => O2 + H2O; inhibited by Hydroxylamine
Pseudomonas syringae: catalase (EC 1.11.1.6), katB (P46206). Source: Diversity of properties among catalases (PMID 12054464).
  H2O2 => H2O + O2; recombinant; pH 7, 37 °C; Km(H2O2) 0.082 M, kcat 2.38e+05 s^-1
  H2O2 => O2 + H2O; rate law Michaelis-Menten; recombinant; pH 7, 37 °C; Km(H2O2) 0.092 M, concentration(H2O2) 0 to 0.4 M, kcat 2.81e+05 s^-1, kcat/Km(H2O2) 3.05e+06 M^-1 s^-1
  H2O2 => H2O + O2; inhibited by Cyanide
  H2O2 => H2O + O2; inhibited by Azide
  H2O2 => H2O + O2; inhibited by 3-Amino-1,2,4-triazole
  H2O2 => O2 + H2O; inhibited by Hydroxylamine
Rattus norvegicus: Peroxidase (EC 1.11.1). Source: Characterization of the peroxidase system at low H2O2 (PMID 15469905).
  H2O2 => O2 + H2O; tissue pancreatic islet; pH 7.4, 30 °C; kcat 0.0005833 ± 1.667e-05 s^-1, concentration(H2O2) 0.0023 M
  H2O2 => H2O + O2; tissue plasma; pH 7.4, 30 °C; kcat 0.0001933 ± 5e-06 s^-1, concentration(H2O2) 0.0023 M
  H2O2 => H2O + O2; tissue blood; pH 7.4, 30 °C; concentration(H2O2) 0.0023 M, kcat 0.002333 ± 0.00015 s^-1
  H2O2 => H2O + O2; tissue plasma; specific enz. activity 1.17e-07 ± 1e-09 M s^-1, concentration(H2O2) 5.7e-06 ± 7e-07 M
  H2O2 => O2 + H2O; tissue blood; concentration(H2O2) 5.7e-06 ± 7e-07 M, specific enz. activity 1.2e-07 ± 1e-09 M s^-1
Saccharomyces cerevisiae: catalase (EC 1.11.1.6). Source: Diversity of properties among catalases (PMID 12054464).
  H2O2 => O2 + H2O; recombinant; pH 7, 37 °C; kcat 2.78e+05 s^-1, Km(H2O2) 0.094 M
  H2O2 => O2 + H2O; rate law Michaelis-Menten; recombinant; pH 7, 37 °C; kcat/Km(H2O2) 2.84e+06 M^-1 s^-1, Km(H2O2) 0.125 M, concentration(H2O2) 0 to 0.4 M, kcat 3.55e+05 s^-1
  H2O2 => H2O + O2; inhibited by Cyanide
  H2O2 => H2O + O2; inhibited by Azide
  H2O2 => O2 + H2O; inhibited by 3-Amino-1,2,4-triazole
  H2O2 => H2O + O2; inhibited by Hydroxylamine
Serratia marcescens: catalase (EC 1.11.1.6). Source: Diversity of properties among catalases (PMID 12054464).
  H2O2 => H2O + O2; pH 7, 37 °C; Km(H2O2) 0.18 M, kcat 2.28e+05 s^-1
  H2O2 => H2O + O2; rate law Michaelis-Menten; pH 7, 37 °C; Km(H2O2) 0.228 M, kcat/Km(H2O2) 1.07e+06 M^-1 s^-1, concentration(H2O2) 0 to 0.4 M, kcat 2.43e+05 s^-1
  H2O2 => O2 + H2O; inhibited by Cyanide
  H2O2 => H2O + O2; inhibited by Azide
  H2O2 => H2O + O2; inhibited by Hydroxylamine
Synechocystis sp.: catalase (EC 1.11.1.6).
  H2O2 => H2O + O2; pH 7, 30 °C; Km(H2O2) 0.0041 M, kcat/Km(H2O2) 8.5e+05 M^-1 s^-1, kcat 3500 s^-1
Synechocystis sp.: catalase (EC 1.11.1.6), katG (P73911). Source: The catalytic role of the distal site asparagine-histidine couple in catalase-peroxidases (PMID 12603334).
  H2O2 => H2O + O2; pH 7, 30 °C; Km(H2O2) 0.0041 ± 0.0002 M, kcat/Km(H2O2) 8.5e+05 M^-1 s^-1, kcat 3500 ± 350 s^-1
  H2O2 => O2 + H2O
Synechocystis sp.: catalase (EC 1.11.1.6), katG (P73911). Source: Total conversion of bifunctional catalase-peroxidase (KatG) to monofunctional peroxidase by exchange of a conserved distal side tyrosine (PMID 12649295).
  H2O2 => O2 + H2O; pH 7, 30 °C; kcat/Km(H2O2) 8.5e+05 M^-1 s^-1, kcat 3500 s^-1, Km(H2O2) 0.0041 M
Thermus thermophilus: catalase (EC 1.11.1.6). Source: Protein coordination to manganese determines the high catalytic rate of dimanganese catalases. Comparison to functional catalase mimics (PMID 7803407).
  H2O2 => O2 + H2O; cofactor Mn2+; rate law Michaelis-Menten; Km(H2O2) 0.083 ± 0.008 M, concentration(H2O2) 0.04 to 0.4 M, kcat 2.6e+05 s^-1, kcat/Km(H2O2) 3.1e+06 M^-1 s^-1
Xanthomonas campestris: catalase (EC 1.11.1.6). Source: Diversity of properties among catalases (PMID 12054464).
  H2O2 => H2O + O2; pH 7, 37 °C; kcat 2.44e+05 s^-1, Km(H2O2) 0.064 M
  H2O2 => O2 + H2O; rate law Michaelis-Menten; pH 7, 37 °C; Km(H2O2) 0.077 M, kcat 2.79e+05 s^-1, kcat/Km(H2O2) 3.62e+06 M^-1 s^-1, concentration(H2O2) 0 to 0.4 M
  H2O2 => O2 + H2O; inhibited by Cyanide
  H2O2 => O2 + H2O; inhibited by Azide
  H2O2 => H2O + O2; inhibited by 3-Amino-1,2,4-triazole
  H2O2 => O2 + H2O; inhibited by Hydroxylamine